PER2: innate immunity interactions
Curated in InnateDB. Organism: Homo sapiens.

- EGR1 interacts with PER2 (physical association; PER2 dna). chromatin immunoprecipitation array, monocyte, peripheral blood, PMID 19374776